Automatic matches of the figure's words to Homo sapiens gene names (unchecked): ADAM17, EGFR, HBEGF, CD9, EGF

Caption: Schematic illustrating that CD9/ADAM17 axis plays a key role in keratinocyte migration via activation of EGFR/ERK signaling pathway.
Paper: CD9 regulates keratinocyte migration by negatively modulating the sheddase activity of ADAM17. Jie Liu, et al. Int J Biol Sci. 2019;15(2):493-506. PMC6367546, F8
Pathway figure: Schematic illustrating that CD9/ADAM17 axis plays a key role in keratinocyte migration via activation of EGFR/ERK signaling pathway
